Thiamine diphosphate biosynthesis in Geobacter sulfurreducens (strain ATCC 51573 / DSM 12127 / PCA)

Class: Cofactor biosynthesis

Member: Thiazole synthase, gene thiG (GSU0588), UniProt Q74FL9, EC 2.8.1.10
  [ThiS sulfur-carrier protein]-C-terminal-Gly-aminoethanethioate + 2-iminoacetate + 1-deoxy-D-xylulose 5-phosphate = [ThiS sulfur-carrier protein]-C-terminal Gly-Gly + 2-[(2R,5Z)-2-carboxy-4-methylthiazol-5(2H)-ylidene]ethyl phosphate + 2 H2O + H(+) [RHEA:26297]
  Location: Cytoplasm
  Function: Catalyzes the rearrangement of 1-deoxy-D-xylulose 5-phosphate (DXP) to produce the thiazole phosphate moiety of thiamine. Sulfur is provided by the thiocarboxylate moiety of the carrier protein ThiS. In vitro, sulfur can be provided by H(2)S.
  Evidence for the pathway: by sequence model

Sub-pathway: 4-amino-2-methyl-5-diphosphomethylpyrimidine from 5-amino-1-(5-phospho-D-ribosyl)imidazole
Step 3 of 3: Thiamine biosynthesis bifunctional protein ThiED, gene thiDE (GSU0605), UniProt P61422, EC 2.5.1.3, 2.7.1.49, 2.7.4.7
  2-[(2R,5Z)-2-carboxy-4-methylthiazol-5(2H)-ylidene]ethyl phosphate + 4-amino-2-methyl-5-(diphosphooxymethyl)pyrimidine + 2 H(+) = thiamine phosphate + CO2 + diphosphate [RHEA:47844]
  2-(2-carboxy-4-methylthiazol-5-yl)ethyl phosphate + 4-amino-2-methyl-5-(diphosphooxymethyl)pyrimidine + 2 H(+) = thiamine phosphate + CO2 + diphosphate [RHEA:47848]
  4-methyl-5-(2-phosphooxyethyl)-thiazole + 4-amino-2-methyl-5-(diphosphooxymethyl)pyrimidine + H(+) = thiamine phosphate + diphosphate [RHEA:22328]
  4-amino-5-hydroxymethyl-2-methylpyrimidine + ATP = 4-amino-2-methyl-5-(phosphooxymethyl)pyrimidine + ADP + H(+) [RHEA:23096]
  4-amino-2-methyl-5-(phosphooxymethyl)pyrimidine + ATP = 4-amino-2-methyl-5-(diphosphooxymethyl)pyrimidine + ADP [RHEA:19893]
  Cofactors: Mg(2+)
  Function: Condenses 4-methyl-5-(beta-hydroxyethyl)thiazole monophosphate (THZ-P) and 2-methyl-4-amino-5-hydroxymethyl pyrimidine pyrophosphate (HMP-PP) to form thiamine monophosphate (TMP).
  Function: Catalyzes the phosphorylation of hydroxymethylpyrimidine phosphate (HMP-P) to HMP-PP, and of HMP to HMP-P.

Sub-pathway: thiamine phosphate from 4-amino-2-methyl-5-diphosphomethylpyrimidine and 4-methyl-5-(2-phosphoethyl)-thiazole
Step 1 of 1: Thiamine biosynthesis bifunctional protein ThiED, gene thiDE (GSU0605), UniProt P61422, EC 2.5.1.3, 2.7.1.49, 2.7.4.7
  2-[(2R,5Z)-2-carboxy-4-methylthiazol-5(2H)-ylidene]ethyl phosphate + 4-amino-2-methyl-5-(diphosphooxymethyl)pyrimidine + 2 H(+) = thiamine phosphate + CO2 + diphosphate [RHEA:47844]
  2-(2-carboxy-4-methylthiazol-5-yl)ethyl phosphate + 4-amino-2-methyl-5-(diphosphooxymethyl)pyrimidine + 2 H(+) = thiamine phosphate + CO2 + diphosphate [RHEA:47848]
  4-methyl-5-(2-phosphooxyethyl)-thiazole + 4-amino-2-methyl-5-(diphosphooxymethyl)pyrimidine + H(+) = thiamine phosphate + diphosphate [RHEA:22328]
  4-amino-5-hydroxymethyl-2-methylpyrimidine + ATP = 4-amino-2-methyl-5-(phosphooxymethyl)pyrimidine + ADP + H(+) [RHEA:23096]
  4-amino-2-methyl-5-(phosphooxymethyl)pyrimidine + ATP = 4-amino-2-methyl-5-(diphosphooxymethyl)pyrimidine + ADP [RHEA:19893]
  Cofactors: Mg(2+)
Step 1 of 1: Putative thiamine-phosphate synthase, gene thiE (GSU0587), UniProt P61411, EC 2.5.1.3
  2-[(2R,5Z)-2-carboxy-4-methylthiazol-5(2H)-ylidene]ethyl phosphate + 4-amino-2-methyl-5-(diphosphooxymethyl)pyrimidine + 2 H(+) = thiamine phosphate + CO2 + diphosphate [RHEA:47844]
  2-(2-carboxy-4-methylthiazol-5-yl)ethyl phosphate + 4-amino-2-methyl-5-(diphosphooxymethyl)pyrimidine + 2 H(+) = thiamine phosphate + CO2 + diphosphate [RHEA:47848]
  4-methyl-5-(2-phosphooxyethyl)-thiazole + 4-amino-2-methyl-5-(diphosphooxymethyl)pyrimidine + H(+) = thiamine phosphate + diphosphate [RHEA:22328]
  Cofactors: Mg(2+)
  Function: Condenses 4-methyl-5-(beta-hydroxyethyl)thiazole monophosphate (THZ-P) and 2-methyl-4-amino-5-hydroxymethyl pyrimidine pyrophosphate (HMP-PP) to form thiamine monophosphate (TMP).
